Reaction: Methylcobalamin + 3-Mercaptopropionate <-> Cob(I)alamin + 3-(Methylthio)propionic acid (SABIO-RK)

Methanosarcina barkeri: methylated methanol-specific corrinoid protein:CoM methyltransferase (EC 2.1.1.246), mtaA (Q48927). Source: Methylcobamide:coenzyme M methyltransferase isozymes from Methanosarcina barkeri. Physicochemical characterization, cloning, sequence analysis, and heterologous gene expression (PMID 8702528).
  - 3-Mercaptopropionate + Methylcobalamin => 3-(Methylthio)propionic acid + Cob(I)alamin; cofactor Zn2+; rate law Michaelis-Menten; recombinant; 37 °C; Km(3-Mercaptopropionate) 0.01 M, concentration(Methylcobalamin) 5e-05 M
Methanosarcina barkeri: methylated monomethylamine-specific corrinoid protein:CoM methyltransferase (EC 2.1.1.247), mtbA (O30640). Source: Methylcobamide:coenzyme M methyltransferase isozymes from Methanosarcina barkeri. Physicochemical characterization, cloning, sequence analysis, and heterologous gene expression (PMID 8702528).
  - 3-Mercaptopropionate + Methylcobalamin => Cob(I)alamin + 3-(Methylthio)propionic acid; cofactor Zn2+; rate law Michaelis-Menten; recombinant; 37 °C; Km(3-Mercaptopropionate) 0.009 M, concentration(Methylcobalamin) 5e-05 M